Pathway: (R)-pantothenate biosynthesis
Organism: Paracidovorax citrulli (strain AAC00-1) (Acidovorax citrulli)

Class: Cofactor biosynthesis

Sub-pathway: (R)-pantoate from 3-methyl-2-oxobutanoate
Step 1 of 2: 3-methyl-2-oxobutanoate hydroxymethyltransferase, gene panB (Aave_3852), UniProt A1TTV9, EC 2.1.2.11
  (6R)-5,10-methylene-5,6,7,8-tetrahydrofolate + 3-methyl-2-oxobutanoate + H2O = 2-dehydropantoate + (6S)-5,6,7,8-tetrahydrofolate [RHEA:11824]
  Cofactors: Mg(2+)
  Location: Cytoplasm
  Evidence for the pathway: by sequence model

Sub-pathway: (R)-pantothenate from (R)-pantoate and beta-alanine
Step 1 of 1: Pantothenate synthetase, gene panC (Aave_3853), UniProt A1TTW0, EC 6.3.2.1
  (R)-pantoate + beta-alanine + ATP = (R)-pantothenate + AMP + diphosphate + H(+) [RHEA:10912]
  Location: Cytoplasm
  Evidence for the pathway: by sequence model
